NgnN4, Proline adenyltransferase (MITE MITE0000110; uniprot UPI00100571B0, genpept AXG22420.1)

Organism: Nocardia argentinensis
Cluster: nargenicin A1, nargenicin A1 (MIBiG BGC0002024)
Auxiliary enzymes: NgnO3 (NgnO3 catalyzes the formation of the ether bridge moiety at position C8/C13 of the substrate molecules.); NgnP2 (Hydroxylation at c-18); NgnP1 (Hydroxylation at c-2 ); NgnM (NgnM methylates the hydroxyl group at the 2-position of the macrolactone intermediate)

Reaction 1: other. NgnN4 is responsible for attaching a pyrrole-moiety.
  CO[C@H]1C[C@H]2C=C[C@H]3[C@H]4O[C@]2(C(C)=C[C@@H](C)[C@@H]([C@H](C)O)OC1=O)[C@@H]3[C@@H](O)[C@@H](C)[C@H]4O => CO[C@H]1C[C@H]2C=C[C@H]3[C@H]4O[C@]2(C(C)=C[C@@H](C)[C@@H]([C@H](C)O)OC1=O)[C@@H]3[C@@H](O)[C@@H](C)[C@H]4OC(=O)c1ccc[nH]1 (Installation of pyrrole-moiety at the hydroxyl group at the 9-position of substrate)
  reaction SMARTS: [#6:1]-[#8:2]/[#6@@:3]1-[#6:26](=[#8:27])-[#8:25]/[#6@:24](-[#6@@:28](\[#8:30])-[#6:29])-[#6@:22](/[#6:23])-[#6:21]=[#6:19](-[#6:20])-[#6@:11]23\[#6@@:12]4-[#6@:13](-[#6@:15](-[#6@@:17](/[#8:18])-[#6@:9](\[#8:10]/2)-[#6@@:8]-4/[#6:7]=[#6:6]-[#6@@:5]-3/[#6:4]-1)/[#6:16])/[#8:14]>>[#6:1]-[#8:2]/[#6@@:3]1-[#6:26](=[#8:27])-[#8:25]/[#6@:24](-[#6@@:28](\[#8:30])-[#6:29])-[#6@:22](/[#6:23])-[#6:21]=[#6:19](-[#6:20])-[#6@:11]23\[#6@@:12]4-[#6@:13](-[#6@:15](-[#6@@:17](/[#8:18]-[#6](-[#6]5:[nH]:[#6]:[#6]:[#6]:5)=[#8])-[#6@:9](\[#8:10]/2)-[#6@@:8]-4/[#6:7]=[#6:6]-[#6@@:5]-3/[#6:4]-1)/[#6:16])/[#8:14]
  evidence: Knock-out studies; doi:10.1021/acschembio.9b01034

References: doi:10.1021/acschembio.9b01034